Organism: Methanococcus maripaludis (strain DSM 14266 / JCM 13030 / NBRC 101832 / S2 / LL)

Sub-pathway: L-tryptophan from chorismate
Step 2 of 5: Anthranilate phosphoribosyltransferase, gene trpD (MMP1007), UniProt Q6LYI4, EC 2.4.2.18
  N-(5-phospho-beta-D-ribosyl)anthranilate + diphosphate = 5-phospho-alpha-D-ribose 1-diphosphate + anthranilate [RHEA:11768]
  Cofactors: Mg(2+)
  Function: Catalyzes the transfer of the phosphoribosyl group of 5-phosphorylribose-1-pyrophosphate (PRPP) to anthranilate to yield N-(5'-phosphoribosyl)-anthranilate (PRA).
  Evidence for the pathway: by sequence model
Step 3 of 5: N-(5'-phosphoribosyl)anthranilate isomerase, gene trpF (MMP1004), UniProt Q6LYI7, EC 5.3.1.24
  N-(5-phospho-beta-D-ribosyl)anthranilate = 1-(2-carboxyphenylamino)-1-deoxy-D-ribulose 5-phosphate [RHEA:21540]
  Evidence for the pathway: by sequence model
Step 5 of 5: Tryptophan synthase alpha chain, gene trpA (MMP1002), UniProt Q6LYI9, EC 4.2.1.20
  (1S,2R)-1-C-(indol-3-yl)glycerol 3-phosphate + L-serine = D-glyceraldehyde 3-phosphate + L-tryptophan + H2O [RHEA:10532]
  Function: The alpha subunit is responsible for the aldol cleavage of indoleglycerol phosphate to indole and glyceraldehyde 3-phosphate.
  Evidence for the pathway: by sequence model

Pathway: L-tryptophan biosynthesis (amino-acid biosynthesis) in Methanococcus maripaludis (strain DSM 14266 / JCM 13030 / NBRC 101832 / S2 / LL).
